Regulon: gadX regulon
Species: Escherichia coli K-12 MG1655
Database: CoryneRegNet 7
Regulator gene: b3516, DNA-binding transcriptional dual regulator GadX

Activated targets (21):
Operon starting at b0485
  - glsA (b0485), glutaminase 1: experimental (RegulonDB)
  - ybaT (b0486), putative transporter YbaT: experimental (RegulonDB)
Operon starting at b0450
  - glnK (b0450), nitrogen regulatory protein PII-2: experimental (RegulonDB)
  - amtB (b0451), ammonium transporter: experimental (RegulonDB)
Operon starting at b3517
  - gadA (b3517), glutamate decarboxylase A: site CAATAAAAAAGTAGGATTTA and CCGCAATGGAAGCAAGGCAT and CTTAATTTAAATAACAAAAT and CTAAGCAGAAAAACGACTT and ATAATATAAACATTTAACAT and ATAATATTAAAAACAGACTT, experimental (RegulonDB)
  - gadX (b3516), DNA-binding transcriptional dual regulator GadX: experimental (RegulonDB)
Operon starting at b3512
  - mdtE (b3513), multidrug efflux pump membrane fusion protein MdtE: experimental (RegulonDB)
  - gadE (b3512), DNA-binding transcriptional activator GadE: site TTAGCCATTTCAAACATTAT and ATGGCTGATATTTTCCGTAG, experimental (RegulonDB)
  - mdtF (b3514), multidrug efflux pump RND permease MdtF: experimental (RegulonDB)
Operon starting at b4132
  - cadB (b4132), lysine:cadaverine antiporter: experimental (RegulonDB)
  - cadA (b4131), lysine decarboxylase 1: experimental (RegulonDB)
Operon starting at b2742
  - rpoS (b2741), RNA polymerase sigma factor RpoS: experimental (RegulonDB)
- uspE (b1333), universal stress protein E: experimental (RegulonDB)
Operon starting at b3506
  - slp (b3506), starvation lipoprotein: site AGGATATAAACATCAGACAG and TTTACGTTACTATCAGGCAT, experimental (RegulonDB)
  - dctR (b3507), putative DNA-binding transcriptional regulator DctR: experimental (RegulonDB)
- hns (b1237), DNA-binding transcriptional dual regulator H-NS: experimental (RegulonDB)
- asnB (b0674), asparagine synthetase B: experimental (RegulonDB)
- hdeD (b3511), acid-resistance membrane protein: site AAAATATCAAAATCAGATAT and TTTATTTCAATACAATGAGT, experimental (RegulonDB)
Operon starting at b0437
  - lon (b0439), Lon protease: experimental (RegulonDB)
Operon starting at b1493
  - gadB (b1493), glutamate decarboxylase B: site AAAGTAGGATTTATCGATAA and ATATTACGCGAATAATATTT and ATCACGTAAAAATCAGACCT and AAAATATCACTATTAGTACT and TAAGCAAGTGCAAAGGACTC and TTCATTGAAAAACAATACAA, experimental (RegulonDB)
  - gadC (b1492), L-glutamate:4-aminobutyrate antiporter: experimental (RegulonDB)

Repressed targets (3):
Operon starting at b3517
  - gadW (b3515), DNA-binding transcriptional dual regulator GadW: site ATAGCTTATGTTTATAAAAA and ATGGCTGATCTTATTTCCAG, experimental (RegulonDB)
Operon starting at b3966
  - murI (b3967), glutamate racemase: experimental (RegulonDB)
  - btuB (b3966), cobalamin outer membrane transporter: site ATCTTAGATACCCCTCCAAG and AGGTGCGATGATTGCGTTAT and CATTCGGTGGGAAGTCATCA, experimental (RegulonDB)

Targets with no stated sign (3):
Operon starting at b3510
  - hdeA (b3510), periplasmic acid stress chaperone HdeA: site ATATCTGATTTTGATATTTT and ACTCATTGTATTGAAATAAA and TTTTATTAAATCGACTGCAT, experimental (RegulonDB)
  - hdeB (b3509), periplasmic acid stress chaperone HdeB: experimental (RegulonDB)
  - yhiD (b3508), inner membrane protein YhiD: experimental (RegulonDB)
